Regulon: T-box(Asn) regulon
Species: Clostridium leptum DSM 753
Database: RegPrecise 3
Biological process: Amino acid metabolism
Effector: Asn-tRNA
Regulator family: RF00230
Regulog: T-box(Asn) - Clostridiaceae
Regulator type: RNA regulatory element
Size: 3 genes in 1 operons
Method: comparative genomics reconstruction; positions are relative to the first gene's start codon

Regulated operons:
Operon aspS-gatA-gatB
  Element: AAATGGCAACGATGG... at -463 (score 77.8)
  aspS (CLOLEP_02147): Aspartyl-tRNA synthetase (EC 6.1.1.12)
  gatA (CLOLEP_02148): Aspartyl-tRNA(Asn) amidotransferase subunit A (EC 6.3.5.6) @ Glutamyl-tRNA(Gln) amidotransferase subunit A (EC 6.3.5.7)
  gatB (CLOLEP_02149): Aspartyl-tRNA(Asn) amidotransferase subunit B (EC 6.3.5.6) @ Glutamyl-tRNA(Gln) amidotransferase subunit B (EC 6.3.5.7)
